Organism: Arabidopsis thaliana
Source: AraCyc PMN 17

Steps:
1. GDP-α-D-mannose => GDP-β-L-galactose (EC 5.1.3.18)
   no enzyme is linked to this step in the database
2. GDP-β-L-galactose + phosphate => H+ + GDP + β-L-galactose 1-phosphate (EC 2.7.7.69)
   enzyme: GDP-L-galactose phosphorylase, encoded by VTC5 (AT5G55120), VTC2 (AT4G26850); evidence: PMID 17877701. Note: Two genes, VTC2 and VTC5, in the Arabidopsis genome encode the GDP-L-galactose phosphorylase enzyme for ascorbate biosynthesis. VTC5 is generally expressed at a 100- to 1000-fold lower level than VTC2. VTC5 knockout mutants retain 80% of the wild-type ascorbate level suggesting VTC2 is the major isozyme. Double mutants of VTC2 VTC5 show growth arrest upon germination indicating that both enzymes are necessary for ascorbate biosynthesis.
3. β-L-galactose 1-phosphate + H2O => L-galactopyranose + phosphate (EC 3.1.3.93)
   enzyme: L-galactose-1-phosphate phosphatase, encoded by HISN7 (AT4G39120); located in chloroplast; evidence: PMID 19339506, 20023146. Note: HISN7/IMPL2 encodes a mulitfunctional enzyme that is involved in histidine biosynthesis. Its ability to dephosphorylate histidinol-phosphaste was demonstrated through functional complementation of a Streptomyces coelicolor hisN mutant [PMID 20023146]. A conserved glycine residue, Gly195, is required for this activity [PMID 20023146]. In addition, loss of this gene caused embryonic lethality in homozygous mutants that could be partially overcome through exogenous supplementation of histidine indicating that no other genes are functionally redundant with HISN7/IMPL2, at least in the developing embryo [PMID 20023146]. Recombinant HISN7/IMPL2 protein has also been shown to accept L-galactose 1-phosphate, D-myo-inositol 3-phosphate and D-myo-inositol 1-phosphate as good substrates for desphosphorylation [PMID 19339506]. However, an in vivo role for HISN7/IMPL2 in myo-inositol and ascorbate metabolism has not yet been demonstrated [PMID 20023146]. Expression studies show that this gene is expressed throughout the plant across multiple developmental stages. The lowest level of expression is reported in the pollen. A similar expression pattern has been observed for other genes in the histidine biosynthetic pathway [PMID 20023146]. In addition, like other participants in the pathway, this enzyme is localized in the chloroplast [PMID 20023146].
   enzyme: L-galactose-1-phosphate phosphatase, encoded by VTC4 (AT3G02870); activated by Mg2+; evidence: PMID 15550539, 16595667, 19339506. Note: The enzyme was partially purified from Arabidopsis shoots. The enzyme has an absolute dependency on Mg2+. The corresponding gene was identified to be AT3G02870. Mutant plants show a 50% reduction of total ascorbate concentration. Recombinant VTC4 (At3g02870) was shown a multi-functional enzyme. In addition to L-galactose 1-phosphate, both D-myo-inositol 3-phosphate and D-myo-inositol 1-phosphate are also good substrates of the recombinant protein [PMID 19339506].
4. L-galactopyranose + NAD+ => H+ + L-galactono-1,4-lactone + NADH (EC 1.1.1.316)
   enzyme: L-galactose dehydrogenase, encoded by AT4G33670
5. 2 oxidized c-type cytochrome + L-galactono-1,4-lactone => L-ascorbate + 2 reduced c-type cytochrome + 3 H+ (EC 1.3.2.3)
   enzyme: L-galactono-1,4-lactone dehydrogenase, encoded by AT3G47930

Genes (18): VTC5, VTC2, IMPL2, VTC4, AT4G33670, GLDH, AT2G25870, DIN9, MEE31, PMM, AT5G17530, AT1G70820, CYT1, AT1G74910, AT3G55590, AT2G04650, AT4G30570, GME

Pathway name: L-ascorbate biosynthesis I (plants, L-galactose pathway)

Identifier: PWY-882
Pathway class: Ascorbate Biosynthesis
References: PMID 11337405, 9620799, 10517845, 12954627, 17485667, 17950389, 18824398, 17462988, 17877701, 16413588, 18460785, 14976233, 13522636

Summary:
Supporting evidence for this pathway in Arabidopsis thaliana col: This pathway is on the list of Common Viridiplantae Pathways (CVP) generated for the COMET project, which includes pathways that are thought to be present in all or most Viridiplantae species including algae. All UPP pathways are automatically imported into databases regardless of Pathologic predictions. Summary from MetaCyc: General Background L-ascorbate (ascorbic acid, vitamin C) is a reducing agent and antioxidant biosynthesized by plants, eukaryotic algae, some bacteria and many, but not all vertebrates.L-ascorbate is an essential vitamin in the diet of humans, non-human primates and certain other vertebrates that cannot biosynthesize it. These species rely on mechanisms for efficient uptake and recycling of this vitamin (see pathway ascorbate recycling (cytosolic)). A deficiency of vitamin C leads to the disorder scurvy. L-ascorbate is used in the pharmaceutical industry for the production of vitamin supplements, cosmetics and therapeutic preparations. It is also used in the food, beverage and animal feed industries. Reviewed in [PMID 16516325, 17222174]. In photosynthesizing plants and eukaryotic algae L-ascorbate has roles in metabolism, electron transport, the cell cycle and responses to pathogens and abiotic stress. When coupled with its redox system, the ascorbate/glutathione cycle, L-ascorbate can effectively regulate cellular hydrogen peroxide levels (see pathway ascorbate glutathione cycle) [PMID 18460785]. Interestingly, Cyanobacteria do not possess any of the known enzymes for ascorbate biosynthesis, and minimize photo-oxidative stress using alternative mechanisms, such as peroxiredoxins, catalases and glutathione peroxidases, suggesting that the use of ascorbate evolved after the endosymbiotic acquisition of a cyanobacterial ancestor by a non-photosynthetic eukaryote [PMID 23109712, 25768426]. Ascorbate Biosynthesis in Plants Four different pathways for the biosynthesis of L-ascorbate have been described in plants. • The first plant pathway was suggested in 1998 by Wheeler et al [PMID 9620799]. The pathway starts from GDP-α-D-mannose and proceeds via the key intermediates L-galactopyranose and L-galactono-1,4-lactone (see L-ascorbate biosynthesis I (plants, L-galactose pathway)). • A second pathway, known as the L-gulose pathway, also starts with GDP-α-D-mannose. However, that pathway proceeds via the key intermediates L-gulopyranose and L-gulono-1,4-lactone [PMID 12954627] (see L-ascorbate biosynthesis II (plants, L-gulose pathway)). • A third pathway was described from Fragaria x ananassa (strawberry). In that pathway L-ascorbate is formed from L-galactono-1,4-lactone, as in the first pathway. However, the pathway starts from D-galacturonate, and proceeds via L-galactonate [PMID 13363799, 12524550]. Tracer and feeding studies have also shown conversion of 6-O-methyl-β-D-galacturonate to L-ascorbate. (see L-ascorbate biosynthesis VII (plants, D-galacturonate pathway)). • A fourth pathway suggested that myo-inositol can also be channeled towards the production of L-ascorbate via EC 1.13.99.1, based on the effect of overexpressing the MIOX4 gene. According to that proposal, D-glucuronate is reduced to L-gulonate, which is converted to L-ascorbate via L-gulono-1,4-lactone [PMID 14976233] (see L-ascorbate biosynthesis VI (plants, myo-inositol pathway)). About This Pathway Already in 1958 it was shown that L-ascorbate is formed in plants by EC 1.3.2.3 [PMID 13522636], although the role of L-galactono-1,4-lactone as a physiological precursor has been disputed. A breakthrough arrived only 40 years later, when several key enzymes in the pathway were described [PMID 9620799]. The authors have shown that EC 5.1.3.18 plays a key role, converting GDP-α-D-mannose to GDP-β-L-galactose, and characterized EC 1.1.1.316, which produces the substrate for the lacton dehydrogenase. At the time there were two missing steps in the proposed pathway, for the conversion of GDP-β-L-galactose to L-galactose. The first of the missing steps,EC 3.1.3.93, was filled in 2004 with the discovery of VTC4 [PMID 15550539, 16595667], and the last step, EC 2.7.7.69, was filled in 2007, with the discovery of VTC2 and VTC5 [PMID 17462988, 18824398]. A combination of genetic and biochemical approaches have demonstrated that the L-galactose pathway is the dominant biosynthetic route to L-ascorbate in many plants [PMID 10097187, 17877701]. Regulation of ascorbate biosynthesis: Ascorabte biosynthesis is regulated at multiple levels (reviewed in [PMID 18824398]). Jasmonates, which have been shown to increase ascorbate levels in Arabidopsis, were found to induce expression of several genes in the ascorbate biosynthesis pathway, including VTC1, GME, and VTC2/VTC5. In addition, VTC2/VTC5, VTC4, and G-80696 were shown regulated by light. The enzyme activity of GME was found to be under feedback inhibition. Feedback inhibition of VTC2 was indicated at the transcriptional level. Experiments with Arabidopsis cell suspension culture indicate that the rate limiting step in ascorbate biosynthesis occurs between D-mannose and L-galactose [PMID 10517845, 16413588], possibly the step catalyzed by GME [PMID 16413588].
